MNXR159496: Transport of LysLysLys, Extracellular

Reaction: PMF [side 1] + Lysyl-Lysyl-Lysine [side 1] = PMF [side 2] + Lysyl-Lysyl-Lysine [side 2]
Mass and charge balanced. Transport between compartments.
Compounds:
- PMF (MNXM01; mnx:PMF), H, charge 1, SMILES [H+]
- Lysyl-Lysyl-Lysine (MNXM744785; biggM:lyslyslys), C18H41N6O4, charge 3, SMILES N[C@H](CCCC[NH3+])C(=O)N[C@@H](CCCC[NH3+])C(=O)N[C@H](CCCC[NH3+])C(=O)O

The same reaction in each source database:
- BiGG LYSLYSLYSt (Transport of LysLysLys, Extracellular): H+ [cytosol] + Lysyl-Lysyl-Lysine [cytosol] = H+ [extracellular] + Lysyl-Lysyl-Lysine [extracellular]
